TBRG4: pathway-derived functional interactions
Reactome functional interaction network. Organism: Homo sapiens.

- TBRG4 is acted on by [expression control] FOXA1, MYC.